Reaction: L-glutamine + ATP + Glu-tRNA(Gln) + H2O = ADP + L-glutamate + Gln-tRNA(Gln) + phosphate
Not balanced or not checked.
Compounds:
- L-glutamine (MNXM37; chebi:58359), C5H10N2O3, charge 0, SMILES NC(=O)CC[C@H]([NH3+])C(=O)[O-]
- ATP (MNXM3; chebi:30616), C10H12N5O13P3, charge -4, SMILES NC1=NC=NC2=C1N=CN2[C@@H]1O[C@H](COP(=O)([O-])OP(=O)([O-])OP(=O)([O-])[O-])[C@@H](O)[C@H]1O
- Glu-tRNA(Gln) (MNXM731038; seedM:cpd12828), C33H41N12O27P4*, charge -4, SMILES [*]OP(=O)([O-])OC[C@H]1O[C@@H](N2C=CC(N)=NC2=O)[C@H](O)[C@@H]1OP(=O)([O-])OC[C@H]1O[C@@H](N2C=CC(N)=NC2=O)[C@H](O)[C@@H]1OP(=O)([O-])OC[C@H]1O[C@@H](N2C=NC3=C(N)N=CN=C32)[C@H](OC(=O)[C@@H]([NH3+])CCC(=O)OP(=O)([O-])[O-])[C@@H]1O
- H2O (WATER; mnx:WATER), H2O, charge 0, SMILES [H]O[H]
- ADP (MNXM40333; chebi:456216), C10H12N5O10P2, charge -3, SMILES NC1=NC=NC2=C1N=CN2[C@@H]1O[C@H](COP(=O)([O-])OP(=O)([O-])[O-])[C@@H](O)[C@H]1O
- L-glutamate (MNXM741173; chebi:29985), C5H8NO4, charge -1, SMILES [NH3+][C@@H](CCC(=O)[O-])C(=O)[O-]
- Gln-tRNA(Gln) (MNXM741207; seedM:cpd12060)
- phosphate (MNXM9; chebi:43474), HO4P, charge -2, SMILES [H]OP(=O)([O-])[O-]

The same reaction in each source database:
- ModelSEED: H2O + ATP + L-Glutamine + Glu-tRNA(Gln) = ADP + Phosphate + L-Glutamate + H+ + Gln-tRNA(Gln)

Names: Glu-tRNA(Gln):L-glutamine amido-ligase(ADP-forming); R03905; glutamyl-tRNA(Gln) amidotransferase; glutaminyl-tRNA synthase (glutamine-hydrolyzing)
EC numbers: 6.3.5.7 (glutaminyl-tRNA synthase (glutamine-hydrolyzing))
Source identifiers: ModelSEED rxn10534
MetaNetX MNXR145059
